Glycodeoxycholic Acid (part 5 of 10)
Homo sapiens, Comparative Toxicogenomics Database, MeSH D006002

- [Glycochenodeoxycholic Acid co-treated with Deoxycholic Acid co-treated with Chenodeoxycholic Acid co-treated with Glycodeoxycholic Acid co-treated with Glycocholic Acid co-treated with Acetaminophen] results in decreased expression of FMO1 mRNA (PMID 33819548)
- [Glycochenodeoxycholic Acid co-treated with Deoxycholic Acid co-treated with Chenodeoxycholic Acid co-treated with Glycodeoxycholic Acid co-treated with Glycocholic Acid co-treated with Tartrazine] results in decreased expression of FMO1 mRNA (PMID 33819548)
- [Glycochenodeoxycholic Acid co-treated with Deoxycholic Acid co-treated with Chenodeoxycholic Acid co-treated with Glycodeoxycholic Acid co-treated with Glycocholic Acid co-treated with Triclosan] results in decreased expression of FMO1 mRNA (PMID 33819548)
- [Glycochenodeoxycholic Acid co-treated with Deoxycholic Acid co-treated with Chenodeoxycholic Acid co-treated with Glycodeoxycholic Acid co-treated with Glycocholic Acid] results in decreased expression of FMO1 mRNA (PMID 33819548)
- [nefazodone co-treated with Glycochenodeoxycholic Acid co-treated with Deoxycholic Acid co-treated with Chenodeoxycholic Acid co-treated with Glycodeoxycholic Acid co-treated with Glycocholic Acid] results in decreased expression of FMO1 mRNA (PMID 32152650)
- [Glycochenodeoxycholic Acid co-treated with Deoxycholic Acid co-treated with Chenodeoxycholic Acid co-treated with Glycodeoxycholic Acid co-treated with Glycocholic Acid] results in increased expression of FNDC5 mRNA (PMID 34589561)
- [Atazanavir Sulfate co-treated with Glycochenodeoxycholic Acid co-treated with Deoxycholic Acid co-treated with Chenodeoxycholic Acid co-treated with Glycodeoxycholic Acid co-treated with Glycocholic Acid] results in increased expression of FOSL1 mRNA (PMID 32152650)
- [Cyclosporine co-treated with Glycochenodeoxycholic Acid co-treated with Deoxycholic Acid co-treated with Chenodeoxycholic Acid co-treated with Glycodeoxycholic Acid co-treated with Glycocholic Acid] results in increased expression of FOSL1 mRNA (PMID 32152650)
- [nefazodone co-treated with Glycochenodeoxycholic Acid co-treated with Deoxycholic Acid co-treated with Chenodeoxycholic Acid co-treated with Glycodeoxycholic Acid co-treated with Glycocholic Acid] results in increased expression of FOSL1 mRNA (PMID 32152650)
- [Glycochenodeoxycholic Acid co-treated with Deoxycholic Acid co-treated with Chenodeoxycholic Acid co-treated with Glycodeoxycholic Acid co-treated with Glycocholic Acid co-treated with 6-hydroxy-5-((p- sulfophenyl)azo)-2-naphthalenesulfonic acid disodium salt] results in increased expression of FTH1 mRNA (PMID 33819548)
- [Glycochenodeoxycholic Acid co-treated with Deoxycholic Acid co-treated with Chenodeoxycholic Acid co-treated with Glycodeoxycholic Acid co-treated with Glycocholic Acid co-treated with Acetaminophen] results in increased expression of FTH1 mRNA (PMID 33819548)
- [Glycochenodeoxycholic Acid co-treated with Deoxycholic Acid co-treated with Chenodeoxycholic Acid co-treated with Glycodeoxycholic Acid co-treated with Glycocholic Acid co-treated with Tartrazine] results in increased expression of FTH1 mRNA (PMID 33819548)
- [Tartrazine co-treated with Glycochenodeoxycholic Acid co-treated with Deoxycholic Acid co-treated with Chenodeoxycholic Acid co-treated with Glycodeoxycholic Acid co-treated with Glycocholic Acid] results in decreased expression of G6PC mRNA (PMID 34589561)
- [Acetaminophen co-treated with Glycochenodeoxycholic Acid co-treated with Deoxycholic Acid co-treated with Chenodeoxycholic Acid co-treated with Glycodeoxycholic Acid co-treated with Glycocholic Acid] results in decreased expression of GBA3 mRNA (PMID 34589561)
- [Tartrazine co-treated with Glycochenodeoxycholic Acid co-treated with Deoxycholic Acid co-treated with Chenodeoxycholic Acid co-treated with Glycodeoxycholic Acid co-treated with Glycocholic Acid] results in decreased expression of GBA3 mRNA (PMID 34589561)
- [Glycochenodeoxycholic Acid co-treated with Deoxycholic Acid co-treated with Chenodeoxycholic Acid co-treated with Glycodeoxycholic Acid co-treated with Glycocholic Acid co-treated with 6-hydroxy-5-((p- sulfophenyl)azo)-2-naphthalenesulfonic acid disodium salt] results in increased expression of GCLM mRNA (PMID 33819548)
- [Glycochenodeoxycholic Acid co-treated with Deoxycholic Acid co-treated with Chenodeoxycholic Acid co-treated with Glycodeoxycholic Acid co-treated with Glycocholic Acid co-treated with Acetaminophen] results in increased expression of GCLM mRNA (PMID 33819548)
- [Glycochenodeoxycholic Acid co-treated with Deoxycholic Acid co-treated with Chenodeoxycholic Acid co-treated with Glycodeoxycholic Acid co-treated with Glycocholic Acid co-treated with Tartrazine] results in increased expression of GCLM mRNA (PMID 33819548)
- [Glycochenodeoxycholic Acid co-treated with Deoxycholic Acid co-treated with Chenodeoxycholic Acid co-treated with Glycodeoxycholic Acid co-treated with Glycocholic Acid co-treated with Atazanavir Sulfate] results in increased expression of GGT1 mRNA (PMID 33819548)
- [Glycochenodeoxycholic Acid co-treated with Deoxycholic Acid co-treated with Chenodeoxycholic Acid co-treated with Glycodeoxycholic Acid co-treated with Glycocholic Acid co-treated with Cyclosporine] results in increased expression of GGT1 mRNA (PMID 33819548)
- [Glycochenodeoxycholic Acid co-treated with Deoxycholic Acid co-treated with Chenodeoxycholic Acid co-treated with Glycodeoxycholic Acid co-treated with Glycocholic Acid co-treated with nefazodone] results in increased expression of GGT1 mRNA (PMID 33819548)
- [Glycochenodeoxycholic Acid co-treated with Deoxycholic Acid co-treated with Chenodeoxycholic Acid co-treated with Glycodeoxycholic Acid co-treated with Glycocholic Acid co-treated with Acetaminophen] results in decreased expression of GJB1 mRNA (PMID 33819548)
- [Glycochenodeoxycholic Acid co-treated with Deoxycholic Acid co-treated with Chenodeoxycholic Acid co-treated with Glycodeoxycholic Acid co-treated with Glycocholic Acid co-treated with Atazanavir Sulfate] results in decreased expression of GJB1 mRNA (PMID 33819548)
- [Glycochenodeoxycholic Acid co-treated with Deoxycholic Acid co-treated with Chenodeoxycholic Acid co-treated with Glycodeoxycholic Acid co-treated with Glycocholic Acid co-treated with Cyclosporine] results in decreased expression of GJB1 mRNA (PMID 33819548)
- [Glycochenodeoxycholic Acid co-treated with Deoxycholic Acid co-treated with Chenodeoxycholic Acid co-treated with Glycodeoxycholic Acid co-treated with Glycocholic Acid co-treated with nefazodone] results in decreased expression of GJB1 mRNA (PMID 33819548)
- [Glycochenodeoxycholic Acid co-treated with Deoxycholic Acid co-treated with Chenodeoxycholic Acid co-treated with Glycodeoxycholic Acid co-treated with Glycocholic Acid co-treated with 6-hydroxy-5-((p- sulfophenyl)azo)-2-naphthalenesulfonic acid disodium salt] results in decreased expression of GJB2 mRNA (PMID 33819548)
- [Glycochenodeoxycholic Acid co-treated with Deoxycholic Acid co-treated with Chenodeoxycholic Acid co-treated with Glycodeoxycholic Acid co-treated with Glycocholic Acid co-treated with Acetaminophen] results in decreased expression of GJB2 mRNA (PMID 33819548)
- [Glycochenodeoxycholic Acid co-treated with Deoxycholic Acid co-treated with Chenodeoxycholic Acid co-treated with Glycodeoxycholic Acid co-treated with Glycocholic Acid co-treated with Cyclosporine] results in decreased expression of GJB2 mRNA (PMID 33819548)
- [Glycochenodeoxycholic Acid co-treated with Deoxycholic Acid co-treated with Chenodeoxycholic Acid co-treated with Glycodeoxycholic Acid co-treated with Glycocholic Acid co-treated with nefazodone] results in decreased expression of GJB2 mRNA (PMID 33819548)
- [Glycochenodeoxycholic Acid co-treated with Deoxycholic Acid co-treated with Chenodeoxycholic Acid co-treated with Glycodeoxycholic Acid co-treated with Glycocholic Acid co-treated with Tartrazine] results in decreased expression of GJB2 mRNA (PMID 33819548)
- [Glycochenodeoxycholic Acid co-treated with Deoxycholic Acid co-treated with Chenodeoxycholic Acid co-treated with Glycodeoxycholic Acid co-treated with Glycocholic Acid co-treated with Acetaminophen] results in decreased expression of GK mRNA (PMID 33819548)
- [Glycochenodeoxycholic Acid co-treated with Deoxycholic Acid co-treated with Chenodeoxycholic Acid co-treated with Glycodeoxycholic Acid co-treated with Glycocholic Acid co-treated with Atazanavir Sulfate] results in increased expression of GK mRNA (PMID 33819548)
- [Glycochenodeoxycholic Acid co-treated with Deoxycholic Acid co-treated with Chenodeoxycholic Acid co-treated with Glycodeoxycholic Acid co-treated with Glycocholic Acid co-treated with Cyclosporine] results in increased expression of GK mRNA (PMID 33819548)
- [Glycochenodeoxycholic Acid co-treated with Deoxycholic Acid co-treated with Chenodeoxycholic Acid co-treated with Glycodeoxycholic Acid co-treated with Glycocholic Acid co-treated with nefazodone] results in increased expression of GK mRNA (PMID 33819548)
- [Triclosan co-treated with Glycochenodeoxycholic Acid co-treated with Deoxycholic Acid co-treated with Chenodeoxycholic Acid co-treated with Glycodeoxycholic Acid co-treated with Glycocholic Acid] results in decreased expression of GLYAT mRNA (PMID 34589561)
- [Glycochenodeoxycholic Acid co-treated with Deoxycholic Acid co-treated with Chenodeoxycholic Acid co-treated with Glycodeoxycholic Acid co-treated with Glycocholic Acid] results in increased expression of GNA13 mRNA (PMID 34589561)
- [Acetaminophen co-treated with Glycochenodeoxycholic Acid co-treated with Deoxycholic Acid co-treated with Chenodeoxycholic Acid co-treated with Glycodeoxycholic Acid co-treated with Glycocholic Acid] results in increased expression of GOLGA2P10 mRNA (PMID 34589561)
- [Acetaminophen co-treated with Glycochenodeoxycholic Acid co-treated with Deoxycholic Acid co-treated with Chenodeoxycholic Acid co-treated with Glycodeoxycholic Acid co-treated with Glycocholic Acid] results in increased expression of GPC5 mRNA (PMID 34589561)
- [Glycochenodeoxycholic Acid co-treated with Deoxycholic Acid co-treated with Chenodeoxycholic Acid co-treated with Glycodeoxycholic Acid co-treated with Glycocholic Acid] results in increased expression of GPLD1 mRNA (PMID 34589561)
- [Tartrazine co-treated with Glycochenodeoxycholic Acid co-treated with Deoxycholic Acid co-treated with Chenodeoxycholic Acid co-treated with Glycodeoxycholic Acid co-treated with Glycocholic Acid] results in decreased expression of GPR88 mRNA (PMID 34589561)
- [Glycochenodeoxycholic Acid co-treated with Deoxycholic Acid co-treated with Chenodeoxycholic Acid co-treated with Glycodeoxycholic Acid co-treated with Glycocholic Acid co-treated with 6-hydroxy-5-((p- sulfophenyl)azo)-2-naphthalenesulfonic acid disodium salt] results in increased expression of GPRC5B mRNA (PMID 33819548)
- [Glycochenodeoxycholic Acid co-treated with Deoxycholic Acid co-treated with Chenodeoxycholic Acid co-treated with Glycodeoxycholic Acid co-treated with Glycocholic Acid co-treated with Atazanavir Sulfate] results in increased expression of GPRC5B mRNA (PMID 33819548)
- [Glycochenodeoxycholic Acid co-treated with Deoxycholic Acid co-treated with Chenodeoxycholic Acid co-treated with Glycodeoxycholic Acid co-treated with Glycocholic Acid co-treated with Cyclosporine] results in decreased expression of GPRC5B mRNA (PMID 33819548)
- [Glycochenodeoxycholic Acid co-treated with Deoxycholic Acid co-treated with Chenodeoxycholic Acid co-treated with Glycodeoxycholic Acid co-treated with Glycocholic Acid co-treated with nefazodone] results in increased expression of GPRC5B mRNA (PMID 33819548)
- [Glycochenodeoxycholic Acid co-treated with Deoxycholic Acid co-treated with Chenodeoxycholic Acid co-treated with Glycodeoxycholic Acid co-treated with Glycocholic Acid co-treated with Tartrazine] results in increased expression of GPRC5B mRNA (PMID 33819548)
- [Atazanavir Sulfate co-treated with Glycochenodeoxycholic Acid co-treated with Deoxycholic Acid co-treated with Chenodeoxycholic Acid co-treated with Glycodeoxycholic Acid co-treated with Glycocholic Acid] results in decreased expression of GPX2 mRNA (PMID 32152650)
- [Glycochenodeoxycholic Acid co-treated with Deoxycholic Acid co-treated with Chenodeoxycholic Acid co-treated with Glycodeoxycholic Acid co-treated with Glycocholic Acid co-treated with 6-hydroxy-5-((p- sulfophenyl)azo)-2-naphthalenesulfonic acid disodium salt] results in decreased expression of GPX2 mRNA (PMID 33819548)
- [Glycochenodeoxycholic Acid co-treated with Deoxycholic Acid co-treated with Chenodeoxycholic Acid co-treated with Glycodeoxycholic Acid co-treated with Glycocholic Acid co-treated with Acetaminophen] results in decreased expression of GPX2 mRNA (PMID 33819548)
- [Glycochenodeoxycholic Acid co-treated with Deoxycholic Acid co-treated with Chenodeoxycholic Acid co-treated with Glycodeoxycholic Acid co-treated with Glycocholic Acid co-treated with Atazanavir Sulfate] results in decreased expression of GPX2 mRNA (PMID 33819548)
- [Glycochenodeoxycholic Acid co-treated with Deoxycholic Acid co-treated with Chenodeoxycholic Acid co-treated with Glycodeoxycholic Acid co-treated with Glycocholic Acid co-treated with Cyclosporine] results in decreased expression of GPX2 mRNA (PMID 33819548)
- [Glycochenodeoxycholic Acid co-treated with Deoxycholic Acid co-treated with Chenodeoxycholic Acid co-treated with Glycodeoxycholic Acid co-treated with Glycocholic Acid co-treated with nefazodone] results in decreased expression of GPX2 mRNA (PMID 33819548)
- [nefazodone co-treated with Glycochenodeoxycholic Acid co-treated with Deoxycholic Acid co-treated with Chenodeoxycholic Acid co-treated with Glycodeoxycholic Acid co-treated with Glycocholic Acid] results in decreased expression of GPX2 mRNA (PMID 32152650)
- [Atazanavir Sulfate co-treated with Glycochenodeoxycholic Acid co-treated with Deoxycholic Acid co-treated with Chenodeoxycholic Acid co-treated with Glycodeoxycholic Acid co-treated with Glycocholic Acid] results in decreased expression of GSTA1 mRNA (PMID 32152650)
- [Cyclosporine co-treated with Glycochenodeoxycholic Acid co-treated with Deoxycholic Acid co-treated with Chenodeoxycholic Acid co-treated with Glycodeoxycholic Acid co-treated with Glycocholic Acid] results in decreased expression of GSTA1 mRNA (PMID 32152650)
- [Glycochenodeoxycholic Acid co-treated with Deoxycholic Acid co-treated with Chenodeoxycholic Acid co-treated with Glycodeoxycholic Acid co-treated with Glycocholic Acid co-treated with 6-hydroxy-5-((p- sulfophenyl)azo)-2-naphthalenesulfonic acid disodium salt] results in decreased expression of GSTA1 mRNA (PMID 33819548)
- [Glycochenodeoxycholic Acid co-treated with Deoxycholic Acid co-treated with Chenodeoxycholic Acid co-treated with Glycodeoxycholic Acid co-treated with Glycocholic Acid co-treated with Acetaminophen] results in decreased expression of GSTA1 mRNA (PMID 33819548)
- [Glycochenodeoxycholic Acid co-treated with Deoxycholic Acid co-treated with Chenodeoxycholic Acid co-treated with Glycodeoxycholic Acid co-treated with Glycocholic Acid co-treated with Tartrazine] results in decreased expression of GSTA1 mRNA (PMID 33819548)
- [Glycochenodeoxycholic Acid co-treated with Deoxycholic Acid co-treated with Chenodeoxycholic Acid co-treated with Glycodeoxycholic Acid co-treated with Glycocholic Acid co-treated with Triclosan] results in decreased expression of GSTA1 mRNA (PMID 33819548)
- [Glycochenodeoxycholic Acid co-treated with Deoxycholic Acid co-treated with Chenodeoxycholic Acid co-treated with Glycodeoxycholic Acid co-treated with Glycocholic Acid] results in decreased expression of GSTA1 mRNA (PMID 33819548)
- [nefazodone co-treated with Glycochenodeoxycholic Acid co-treated with Deoxycholic Acid co-treated with Chenodeoxycholic Acid co-treated with Glycodeoxycholic Acid co-treated with Glycocholic Acid] results in decreased expression of GSTA1 mRNA (PMID 32152650)
- [Atazanavir Sulfate co-treated with Glycochenodeoxycholic Acid co-treated with Deoxycholic Acid co-treated with Chenodeoxycholic Acid co-treated with Glycodeoxycholic Acid co-treated with Glycocholic Acid] results in decreased expression of GSTA3 mRNA (PMID 32152650)
- [Cyclosporine co-treated with Glycochenodeoxycholic Acid co-treated with Deoxycholic Acid co-treated with Chenodeoxycholic Acid co-treated with Glycodeoxycholic Acid co-treated with Glycocholic Acid] results in decreased expression of GSTA3 mRNA (PMID 32152650)
- [Glycochenodeoxycholic Acid co-treated with Deoxycholic Acid co-treated with Chenodeoxycholic Acid co-treated with Glycodeoxycholic Acid co-treated with Glycocholic Acid co-treated with 6-hydroxy-5-((p- sulfophenyl)azo)-2-naphthalenesulfonic acid disodium salt] results in decreased expression of GSTA3 mRNA (PMID 33819548)
- [Glycochenodeoxycholic Acid co-treated with Deoxycholic Acid co-treated with Chenodeoxycholic Acid co-treated with Glycodeoxycholic Acid co-treated with Glycocholic Acid co-treated with Acetaminophen] results in decreased expression of GSTA3 mRNA (PMID 33819548)
- [Glycochenodeoxycholic Acid co-treated with Deoxycholic Acid co-treated with Chenodeoxycholic Acid co-treated with Glycodeoxycholic Acid co-treated with Glycocholic Acid co-treated with Tartrazine] results in decreased expression of GSTA3 mRNA (PMID 33819548)
- [Glycochenodeoxycholic Acid co-treated with Deoxycholic Acid co-treated with Chenodeoxycholic Acid co-treated with Glycodeoxycholic Acid co-treated with Glycocholic Acid co-treated with Triclosan] results in decreased expression of GSTA3 mRNA (PMID 33819548)
- [Glycochenodeoxycholic Acid co-treated with Deoxycholic Acid co-treated with Chenodeoxycholic Acid co-treated with Glycodeoxycholic Acid co-treated with Glycocholic Acid] results in decreased expression of GSTA3 mRNA (PMID 33819548)
- [nefazodone co-treated with Glycochenodeoxycholic Acid co-treated with Deoxycholic Acid co-treated with Chenodeoxycholic Acid co-treated with Glycodeoxycholic Acid co-treated with Glycocholic Acid] results in decreased expression of GSTA3 mRNA (PMID 32152650)
- [Glycochenodeoxycholic Acid co-treated with Deoxycholic Acid co-treated with Chenodeoxycholic Acid co-treated with Glycodeoxycholic Acid co-treated with Glycocholic Acid co-treated with 6-hydroxy-5-((p- sulfophenyl)azo)-2-naphthalenesulfonic acid disodium salt] results in increased expression of GSTA4 mRNA (PMID 33819548)
- [Glycochenodeoxycholic Acid co-treated with Deoxycholic Acid co-treated with Chenodeoxycholic Acid co-treated with Glycodeoxycholic Acid co-treated with Glycocholic Acid co-treated with Acetaminophen] results in decreased expression of GSTA4 mRNA (PMID 33819548)
- [Glycochenodeoxycholic Acid co-treated with Deoxycholic Acid co-treated with Chenodeoxycholic Acid co-treated with Glycodeoxycholic Acid co-treated with Glycocholic Acid co-treated with Tartrazine] results in decreased expression of GSTA4 mRNA (PMID 33819548)
- [Cyclosporine co-treated with Glycochenodeoxycholic Acid co-treated with Deoxycholic Acid co-treated with Chenodeoxycholic Acid co-treated with Glycodeoxycholic Acid co-treated with Glycocholic Acid] results in decreased expression of GSTK1 mRNA (PMID 32152650)
- [Cyclosporine co-treated with Glycochenodeoxycholic Acid co-treated with Deoxycholic Acid co-treated with Chenodeoxycholic Acid co-treated with Glycodeoxycholic Acid co-treated with Glycocholic Acid] results in decreased expression of GSTM1 mRNA (PMID 32152650)
- [nefazodone co-treated with Glycochenodeoxycholic Acid co-treated with Deoxycholic Acid co-treated with Chenodeoxycholic Acid co-treated with Glycodeoxycholic Acid co-treated with Glycocholic Acid] results in decreased expression of GSTM1 mRNA (PMID 32152650)
- [Cyclosporine co-treated with Glycochenodeoxycholic Acid co-treated with Deoxycholic Acid co-treated with Chenodeoxycholic Acid co-treated with Glycodeoxycholic Acid co-treated with Glycocholic Acid] results in decreased expression of GSTM2 mRNA (PMID 32152650)
- [nefazodone co-treated with Glycochenodeoxycholic Acid co-treated with Deoxycholic Acid co-treated with Chenodeoxycholic Acid co-treated with Glycodeoxycholic Acid co-treated with Glycocholic Acid] results in decreased expression of GSTM2 mRNA (PMID 32152650)
- [Atazanavir Sulfate co-treated with Glycochenodeoxycholic Acid co-treated with Deoxycholic Acid co-treated with Chenodeoxycholic Acid co-treated with Glycodeoxycholic Acid co-treated with Glycocholic Acid] results in decreased expression of GSTM4 mRNA (PMID 32152650)
- [Cyclosporine co-treated with Glycochenodeoxycholic Acid co-treated with Deoxycholic Acid co-treated with Chenodeoxycholic Acid co-treated with Glycodeoxycholic Acid co-treated with Glycocholic Acid] results in decreased expression of GSTM4 mRNA (PMID 32152650)
- [nefazodone co-treated with Glycochenodeoxycholic Acid co-treated with Deoxycholic Acid co-treated with Chenodeoxycholic Acid co-treated with Glycodeoxycholic Acid co-treated with Glycocholic Acid] results in decreased expression of GSTM4 mRNA (PMID 32152650)
- [Glycochenodeoxycholic Acid co-treated with Deoxycholic Acid co-treated with Chenodeoxycholic Acid co-treated with Glycodeoxycholic Acid co-treated with Glycocholic Acid co-treated with 6-hydroxy-5-((p- sulfophenyl)azo)-2-naphthalenesulfonic acid disodium salt] results in decreased expression of GSTT1 mRNA (PMID 33819548)
- [Glycochenodeoxycholic Acid co-treated with Deoxycholic Acid co-treated with Chenodeoxycholic Acid co-treated with Glycodeoxycholic Acid co-treated with Glycocholic Acid co-treated with Acetaminophen] results in decreased expression of GSTT1 mRNA (PMID 33819548)
- [Glycochenodeoxycholic Acid co-treated with Deoxycholic Acid co-treated with Chenodeoxycholic Acid co-treated with Glycodeoxycholic Acid co-treated with Glycocholic Acid co-treated with Tartrazine] results in decreased expression of GSTT1 mRNA (PMID 33819548)
- [Glycochenodeoxycholic Acid co-treated with Deoxycholic Acid co-treated with Chenodeoxycholic Acid co-treated with Glycodeoxycholic Acid co-treated with Glycocholic Acid co-treated with Triclosan] results in decreased expression of GSTT1 mRNA (PMID 33819548)
- [Glycochenodeoxycholic Acid co-treated with Deoxycholic Acid co-treated with Chenodeoxycholic Acid co-treated with Glycodeoxycholic Acid co-treated with Glycocholic Acid co-treated with Acetaminophen] results in decreased expression of HACL1 mRNA (PMID 33819548)
- [Glycochenodeoxycholic Acid co-treated with Deoxycholic Acid co-treated with Chenodeoxycholic Acid co-treated with Glycodeoxycholic Acid co-treated with Glycocholic Acid co-treated with Atazanavir Sulfate] results in decreased expression of HACL1 mRNA (PMID 33819548)
- [Glycochenodeoxycholic Acid co-treated with Deoxycholic Acid co-treated with Chenodeoxycholic Acid co-treated with Glycodeoxycholic Acid co-treated with Glycocholic Acid] results in decreased expression of HAO2 mRNA (PMID 34589561)
- [Triclosan co-treated with Glycochenodeoxycholic Acid co-treated with Deoxycholic Acid co-treated with Chenodeoxycholic Acid co-treated with Glycodeoxycholic Acid co-treated with Glycocholic Acid] results in decreased expression of HAO2 mRNA (PMID 34589561)
- [Triclosan co-treated with Glycochenodeoxycholic Acid co-treated with Deoxycholic Acid co-treated with Chenodeoxycholic Acid co-treated with Glycodeoxycholic Acid co-treated with Glycocholic Acid] results in increased expression of HERC6 mRNA (PMID 34589561)
- [Cyclosporine co-treated with Glycochenodeoxycholic Acid co-treated with Deoxycholic Acid co-treated with Chenodeoxycholic Acid co-treated with Glycodeoxycholic Acid co-treated with Glycocholic Acid] results in increased expression of HERPUD1 mRNA (PMID 32152650)
- [nefazodone co-treated with Glycochenodeoxycholic Acid co-treated with Deoxycholic Acid co-treated with Chenodeoxycholic Acid co-treated with Glycodeoxycholic Acid co-treated with Glycocholic Acid] results in increased expression of HERPUD1 mRNA (PMID 32152650)
- [Glycochenodeoxycholic Acid co-treated with Deoxycholic Acid co-treated with Chenodeoxycholic Acid co-treated with Glycodeoxycholic Acid co-treated with Glycocholic Acid co-treated with 6-hydroxy-5-((p- sulfophenyl)azo)-2-naphthalenesulfonic acid disodium salt] results in decreased expression of HGF mRNA (PMID 33819548)
- [Glycochenodeoxycholic Acid co-treated with Deoxycholic Acid co-treated with Chenodeoxycholic Acid co-treated with Glycodeoxycholic Acid co-treated with Glycocholic Acid co-treated with Acetaminophen] results in decreased expression of HGF mRNA (PMID 33819548)
- [Glycochenodeoxycholic Acid co-treated with Deoxycholic Acid co-treated with Chenodeoxycholic Acid co-treated with Glycodeoxycholic Acid co-treated with Glycocholic Acid co-treated with Atazanavir Sulfate] results in decreased expression of HGF mRNA (PMID 33819548)
- [Glycochenodeoxycholic Acid co-treated with Deoxycholic Acid co-treated with Chenodeoxycholic Acid co-treated with Glycodeoxycholic Acid co-treated with Glycocholic Acid co-treated with Cyclosporine] results in decreased expression of HGF mRNA (PMID 33819548)
- [Glycochenodeoxycholic Acid co-treated with Deoxycholic Acid co-treated with Chenodeoxycholic Acid co-treated with Glycodeoxycholic Acid co-treated with Glycocholic Acid co-treated with nefazodone] results in decreased expression of HGF mRNA (PMID 33819548)
- [Glycochenodeoxycholic Acid co-treated with Deoxycholic Acid co-treated with Chenodeoxycholic Acid co-treated with Glycodeoxycholic Acid co-treated with Glycocholic Acid] results in decreased expression of HGF mRNA (PMID 33819548)
- [Glycochenodeoxycholic Acid co-treated with Deoxycholic Acid co-treated with Chenodeoxycholic Acid co-treated with Glycodeoxycholic Acid co-treated with Glycocholic Acid co-treated with Acetaminophen] results in decreased expression of HMGCR mRNA (PMID 33819548)
- [Glycochenodeoxycholic Acid co-treated with Deoxycholic Acid co-treated with Chenodeoxycholic Acid co-treated with Glycodeoxycholic Acid co-treated with Glycocholic Acid co-treated with Cyclosporine] results in decreased expression of HMGCR mRNA (PMID 33819548)
- [Acetaminophen co-treated with Glycochenodeoxycholic Acid co-treated with Deoxycholic Acid co-treated with Chenodeoxycholic Acid co-treated with Glycodeoxycholic Acid co-treated with Glycocholic Acid] results in decreased expression of HMGCS2 mRNA (PMID 34589561)
- [Tartrazine co-treated with Glycochenodeoxycholic Acid co-treated with Deoxycholic Acid co-treated with Chenodeoxycholic Acid co-treated with Glycodeoxycholic Acid co-treated with Glycocholic Acid] results in decreased expression of HMGCS2 mRNA (PMID 34589561)
- [Cyclosporine co-treated with Glycochenodeoxycholic Acid co-treated with Deoxycholic Acid co-treated with Chenodeoxycholic Acid co-treated with Glycodeoxycholic Acid co-treated with Glycocholic Acid] results in increased expression of HMOX1 mRNA (PMID 32152650)
- [Acetaminophen co-treated with Glycochenodeoxycholic Acid co-treated with Deoxycholic Acid co-treated with Chenodeoxycholic Acid co-treated with Glycodeoxycholic Acid co-treated with Glycocholic Acid] results in decreased expression of HNMT mRNA (PMID 34589561)
- [Glycochenodeoxycholic Acid co-treated with Deoxycholic Acid co-treated with Chenodeoxycholic Acid co-treated with Glycodeoxycholic Acid co-treated with Glycocholic Acid co-treated with 6-hydroxy-5-((p- sulfophenyl)azo)-2-naphthalenesulfonic acid disodium salt] results in decreased expression of HPX mRNA (PMID 33819548)
- [Glycochenodeoxycholic Acid co-treated with Deoxycholic Acid co-treated with Chenodeoxycholic Acid co-treated with Glycodeoxycholic Acid co-treated with Glycocholic Acid co-treated with Acetaminophen] results in decreased expression of HPX mRNA (PMID 33819548)
- [Glycochenodeoxycholic Acid co-treated with Deoxycholic Acid co-treated with Chenodeoxycholic Acid co-treated with Glycodeoxycholic Acid co-treated with Glycocholic Acid co-treated with Atazanavir Sulfate] results in decreased expression of HPX mRNA (PMID 33819548)
- [Glycochenodeoxycholic Acid co-treated with Deoxycholic Acid co-treated with Chenodeoxycholic Acid co-treated with Glycodeoxycholic Acid co-treated with Glycocholic Acid co-treated with Cyclosporine] results in decreased expression of HPX mRNA (PMID 33819548)
- [Glycochenodeoxycholic Acid co-treated with Deoxycholic Acid co-treated with Chenodeoxycholic Acid co-treated with Glycodeoxycholic Acid co-treated with Glycocholic Acid co-treated with nefazodone] results in decreased expression of HPX mRNA (PMID 33819548)
- [Glycochenodeoxycholic Acid co-treated with Deoxycholic Acid co-treated with Chenodeoxycholic Acid co-treated with Glycodeoxycholic Acid co-treated with Glycocholic Acid co-treated with Tartrazine] results in decreased expression of HPX mRNA (PMID 33819548)
- [Glycochenodeoxycholic Acid co-treated with Deoxycholic Acid co-treated with Chenodeoxycholic Acid co-treated with Glycodeoxycholic Acid co-treated with Glycocholic Acid] results in decreased expression of HPX mRNA (PMID 33819548)
- [Acetaminophen co-treated with Glycochenodeoxycholic Acid co-treated with Deoxycholic Acid co-treated with Chenodeoxycholic Acid co-treated with Glycodeoxycholic Acid co-treated with Glycocholic Acid] results in decreased expression of HSD17B6 mRNA (PMID 34589561)
- [Glycochenodeoxycholic Acid co-treated with Deoxycholic Acid co-treated with Chenodeoxycholic Acid co-treated with Glycodeoxycholic Acid co-treated with Glycocholic Acid co-treated with 6-hydroxy-5-((p- sulfophenyl)azo)-2-naphthalenesulfonic acid disodium salt] results in decreased expression of HSD3B7 mRNA (PMID 33819548)
